# EBF1 (EBF transcription factor 1)

Organism: Homo sapiens
Source: TRRUST v2
Content: regulatory links found by sentence-based text mining and checked by hand

Targets, direction not stated (1):
- ATF5 (activating transcription factor 5): PMID 20423929
